Possible Homo sapiens genes, matched automatically to the figure's text: GC, SGK3, GCGR, SGK2, SGK1

Caption: A schematic model of GC-mediated acute activation of NHE3 via SGK3. Previous studies showed that GCs bind to GR, and activated GR interacts with the p85 regulatory subunit of PI3K and recruits the p110 catalytic subunit in the cytoplasm (; ; ). PI3K activates PDK1 by phosphorylating PDK1, which acutely mobilizes to recycling endosomes (RE), where SGK3 and NHE3 are expressed. PDK1 then activates SGK3, which in turn phosphorylates NHE3 and induces exocytotic insertion of NHE3 into the plasma membrane (PM). This cascade occurs as part of the acute NHE3 activation by Dex involving SGK3. In the absence of SGK3, the activated PDK1 diffuses through cytoplasmic matrix and activates SGK1 or SGK2. Activated SGK1 and SGK2 then phosphorylate NHE3 at endosomes and potentiate trafficking of NHE3 to PM, a later pathway of NHE3 regulation.
Paper: Serum- and glucocorticoid-induced kinase 3 in recycling endosomes mediates acute activation of Na+/H+ exchanger NHE3 by glucocorticoids. Peijian He, et al. Mol Biol Cell. 2011 Oct 15;22(20):3812-3825. PMC3192861, F10
Pathway figure: A schematic model of GC-mediated acute activation of NHE3 via SGK3
